Organism: Zea mays
Source: GreenCells
Tissue: ears

Published markers (2):
- Zm00001d014013:  -; https://doi.org/10.1016/j.devcel.2020.12.015
- Zm00001d048083:  -; https://doi.org/10.1016/j.devcel.2020.12.015

Cell type: Adaxial, ears
